SRSF3: innate immunity interactions
Curated in InnateDB. Organism: Homo sapiens.

EED interacts with SRSF3 (physical association). anti bait coimmunoprecipitation, epithelial cell, prostate gland, PMID 24457600; affinity chromatography technology, PMID 24457600
EZH2 interacts with SRSF3 (physical association). anti bait coimmunoprecipitation, epithelial cell, prostate gland, PMID 24457600; affinity chromatography technology, PMID 24457600
Phosphorylation of SRSF3 by SRPK2 (phosphorylation reaction; SRPK2 as enzyme, SRSF3 as enzyme target). protein kinase assay, PMID 23602568
Phosphorylation of SRSF3 by SRPK1 (phosphorylation reaction; SRPK1 as enzyme, SRSF3 as enzyme target). protein kinase assay, PMID 23602568
RNF2 interacts with SRSF3 (physical association). anti bait coimmunoprecipitation, epithelial cell, prostate gland, PMID 24457600; affinity chromatography technology, PMID 24457600
SUZ12 interacts with SRSF3 (physical association). anti bait coimmunoprecipitation, epithelial cell, prostate gland, PMID 24457600; affinity chromatography technology, PMID 24457600